One subsystem of Irani2015 - Genome-scale metabolic model of P.pastoris N-glycosylation (BioModels BIOMD0000001096), a genome-scale metabolic model of Komagataella pastoris: 10 reactions and 9 genes.

- NADP+_C21H28N7O17P3 + 5-Amino-6-(5'-phosphoribitylamino)uracil_C9H17N4O9P => H+_H + NADPH_C21H30N7O17P3 + 5-Amino-6-(5'-phosphoribosylamino)uracil_C9H15N4O9P in the cytosol. 5-amino-6-(5-phosphoribitylamino)uracil:NADP+ 1'-oxidoreductase, encoded by PAS_chr3_0156.
- D-Ribulose 5-phosphate_C5H11O8P => Formate_CH2O2 + 3,4-Dihydroxy-2-butanone 4-phosphate_C4H9O6P in the cytosol. D-ribulose 5-phosphate formate-lyase (L-3,4-dihydroxybutan-2-one, encoded by PAS_chr3_0167.
- 5-Amino-6-(1-D-ribitylamino)uracil_C9H16N4O6 + 3,4-Dihydroxy-2-butanone 4-phosphate_C4H9O6P => 2 H2O_H2O + Orthophosphate_H3O4P + 6,7-Dimethyl-8-(1-D-ribityl)lumazine_C13H18N4O6 in the cytosol. 6,7-dimethyl-8-(1-D-ribityl)lumazine:6,7-dimethyl-8-(1-D-ribityl)lumazine 2,3-butanediyltransferase, encoded by (PAS_chr4_0081) or (PAS_chr3_1037).
- 2 6,7-Dimethyl-8-(1-D-ribityl)lumazine_C13H18N4O6 => 5-Amino-6-(1-D-ribitylamino)uracil_C9H16N4O6 + Riboflavin_C17H20N4O6 in the cytosol. 6,7-Dimethyl-8-(1-D-ribityl)lumazine:6,7-dimethyl-8-(1-D-ribityl)lumazine 2,3-butanediyltransferase, encoded by PAS_chr4_0081.
- ATP_C10H16N5O13P3 + Riboflavin_C17H20N4O6 => ADP_C10H15N5O10P2 + FMN_C17H21N4O9P in the cytosol. ATP:riboflavin 5'-phosphotransferase, encoded by PAS_chr4_0996.
- ATP_C10H16N5O13P3 + FMN_C17H21N4O9P => Diphosphate_H4O7P2 + FAD_C27H33N9O15P2 in the cytosol. ATP:FMN adenylyltransferase, encoded by PAS_chr1-3_0240.
- H2O_H2O + FAD_C27H33N9O15P2 => AMP_C10H14N5O7P + FMN_C17H21N4O9P in the cytosol. FAD nucleotidohydrolase, no gene assigned.
- H2O_H2O + 5-Amino-6-(5'-phosphoribitylamino)uracil_C9H17N4O9P => Orthophosphate_H3O4P + 5-Amino-6-(1-D-ribitylamino)uracil_C9H16N4O6 in the cytosol. Hydrolases, encoded by PAS_chr4_0137.
- 3 H2O_H2O + GTP_C10H16N5O14P3 => Diphosphate_H4O7P2 + Formate_CH2O2 + 2,5-Diamino-6-(5'-phosphoribosylamino)-4-pyrimidineone_C9H16N5O8P in the cytosol. GTP 7,8-8,9-dihydrolase (diphosphate-forming), encoded by PAS_chr2-1_0736.
- H2O_H2O + 2,5-Diamino-6-(5'-phosphoribosylamino)-4-pyrimidineone_C9H16N5O8P => NH3_H3N + 5-Amino-6-(5'-phosphoribosylamino)uracil_C9H15N4O9P in the cytosol. 2,5-Diamino-6-hydroxy-4-(5-phosphoribosylamino)-pyrimidine, encoded by PAS_chr1-3_0239.

Genes: PAS_chr3_0156, PAS_chr4_0081, PAS_chr3_1037, PAS_chr4_0996, PAS_chr1-3_0240, PAS_chr4_0137, PAS_chr2-1_0736, PAS_chr1-3_0239, PAS_chr3_0167

Subsystem: Riboflavin metabolism